Regulated entity: SSTR1
Type: protein
Organism: Homo sapiens
Identifier: P30872
Protein name: Somatostatin receptor type 1

Curated causal relations that act on it:
somatostatin (small molecule) up-regulates the activity of SSTR1 by chemical activation.
  Evidence (PMID 31160049; Homo sapiens, HEK-293A cell; Ligand-GPCR dataset): Here we systematically quantified ligand-induced interactions between 148 GPCRs and all 11 unique G alpha subunit C-termini. For each receptor, we probed chimeric G alpha subunit activation via a transforming growth factor-alpha (TGF alpha) shedding response in HEK293 cells lacking endogenous Gq/11- and G12/13- signaling.   We defined positive coupling if any member of the subfamily scored LogRAi ≥ -1 and negative coupling if all of the members scored LogRAi < -1 (Figure 3A-B). ROC analysis gives AUC = 0.78 (Figure S4A) when considering high-confidence known coupling data and suggested a threshold of LogRAi ≥ -1.0 for defining true couplings.   The score associated to this interaction has a LogRAi ≥ -1.0.

EZH2 (Histone-lysine N-methyltransferase EZH2) represses the expression of SSTR1 by transcriptional regulation (indirect).
  Evidence (PMID 22144423; Homo sapiens, epithelial ovarian cancer cell): For three selected genes (ALDH1A1, SSTR1, and DACT3), we validated their upregulation upon EZH2 knockdown and confirmed the binding of EZH2/H3K27Me3 to their genomic loci.